undecaprenyl-diphosphate phosphatase
Rhea reaction RHEA:28094 (part 3 of 3)

- Ralstonia pickettii (strain 12J): uppP, Undecaprenyl-diphosphatase (B2U7E0; by sequence model)
- Renibacterium salmoninarum (strain ATCC 33209 / DSM 20767 / JCM 11484 / NBRC 15589 / NCIMB 2235): uppP, Undecaprenyl-diphosphatase (A9WSJ0; by sequence model)
- Rhizobium etli (strain ATCC 51251 / DSM 11541 / JCM 21823 / NBRC 15573 / CFN 42): uppP, Undecaprenyl-diphosphatase (Q2KDF4; by sequence model)
- Rhizobium etli (strain CIAT 652): uppP, Undecaprenyl-diphosphatase (B3PYJ1; by sequence model)
- Rhizobium johnstonii (strain DSM 114642 / LMG 32736 / 3841) (Rhizobium leguminosarum bv. viciae): uppP, Undecaprenyl-diphosphatase (Q1MMI4; by sequence model)
- Rhizobium leguminosarum bv. trifolii (strain WSM2304): uppP, Undecaprenyl-diphosphatase (B5ZYG2; by sequence model)
- Rhizobium meliloti (strain 1021) (Ensifer meliloti) (Sinorhizobium meliloti): uppP, Undecaprenyl-diphosphatase (Q92SP2; by sequence model)
- Rhizorhabdus wittichii (strain DSM 6014 / CCUG 31198 / JCM 15750 / NBRC 105917 / EY 4224 / RW1) (Sphingomonas wittichii): uppP, Undecaprenyl-diphosphatase (A5V412; by sequence model)
- Rhodococcus jostii (strain RHA1): uppP, Undecaprenyl-diphosphatase (Q0SIC2; by sequence model)
- Rhodopirellula baltica (strain DSM 10527 / NCIMB 13988 / SH1): uppP, Undecaprenyl-diphosphatase (Q7UNQ8; by sequence model)
- Rhodopseudomonas palustris (strain ATCC BAA-98 / CGA009): uppP, Undecaprenyl-diphosphatase (P60940; by sequence model)
- Rhodopseudomonas palustris (strain BisA53): uppP, Undecaprenyl-diphosphatase (Q07UC1; by sequence model)
- Rhodopseudomonas palustris (strain BisB18): uppP, Undecaprenyl-diphosphatase (Q21C73; by sequence model)
- Rhodopseudomonas palustris (strain BisB5): uppP, Undecaprenyl-diphosphatase (Q13ES7; by sequence model)
- Rhodopseudomonas palustris (strain HaA2): uppP, Undecaprenyl-diphosphatase (Q2J2D8; by sequence model)
- Rhodopseudomonas palustris (strain TIE-1): uppP, Undecaprenyl-diphosphatase (B3Q5X8; by sequence model)
- Rhodospirillum rubrum (strain ATCC 11170 / ATH 1.1.1 / DSM 467 / LMG 4362 / NCIMB 8255 / S1): uppP2, Undecaprenyl-diphosphatase 2 (Q2RTE2; by sequence model); uppP1, Undecaprenyl-diphosphatase 1 (Q2RYH3; by sequence model)
- Roseobacter denitrificans (strain ATCC 33942 / OCh 114) (Erythrobacter sp. (strain OCh 114)) (Roseobacter denitrificans): uppP, Undecaprenyl-diphosphatase (Q16DZ2; by sequence model)
- Rubrobacter xylanophilus (strain DSM 9941 / JCM 11954 / NBRC 16129 / PRD-1): uppP, Undecaprenyl-diphosphatase (Q1AWM0; by sequence model)
- Ruegeria pomeroyi (strain ATCC 700808 / DSM 15171 / DSS-3) (Silicibacter pomeroyi): uppP, Undecaprenyl-diphosphatase (Q5LLZ3; by sequence model)
- Ruegeria sp. (strain TM1040) (Silicibacter sp.): uppP, Undecaprenyl-diphosphatase (Q1GCR3; by sequence model)
- Ruminiclostridium cellulolyticum (strain ATCC 35319 / DSM 5812 / JCM 6584 / H10) (Clostridium cellulolyticum): uppP, Undecaprenyl-diphosphatase (B8I004; by sequence model)
- Ruthia magnifica subsp. Calyptogena magnifica: uppP, Undecaprenyl-diphosphatase (A1AW91; by sequence model)
- Saccharolobus islandicus (strain M.14.25 / Kamchatka #1) (Sulfolobus islandicus): uppP, Undecaprenyl-diphosphatase (C3MWB6; by sequence model)
- Saccharolobus islandicus (strain M.16.4 / Kamchatka #3) (Sulfolobus islandicus): uppP, Undecaprenyl-diphosphatase (C4KFQ2; by sequence model)
- Saccharolobus islandicus (strain Y.G.57.14 / Yellowstone #1) (Sulfolobus islandicus): uppP, Undecaprenyl-diphosphatase (C3NBN0; by sequence model)
- Saccharolobus islandicus (strain Y.N.15.51 / Yellowstone #2) (Sulfolobus islandicus): uppP, Undecaprenyl-diphosphatase (C3NJZ2; by sequence model)
- Saccharolobus solfataricus (strain ATCC 35092 / DSM 1617 / JCM 11322 / P2) (Sulfolobus solfataricus): uppP, Undecaprenyl-diphosphatase (Q97X94; by sequence model)
- Saccharophagus degradans (strain 2-40 / ATCC 43961 / DSM 17024): uppP, Undecaprenyl-diphosphatase (Q21II7; by sequence model)
- Saccharopolyspora erythraea (strain ATCC 11635 / DSM 40517 / JCM 4748 / NBRC 13426 / NCIMB 8594 / NRRL 2338): uppP, Undecaprenyl-diphosphatase (A4FFN9; by sequence model)
- Salinibacter ruber (strain DSM 13855 / M31): uppP, Undecaprenyl-diphosphatase (Q2S5P8; by sequence model)
- Salmonella agona (strain SL483): uppP, Undecaprenyl-diphosphatase (B5F6A1; by sequence model)
- Salmonella arizonae (strain ATCC BAA-731 / CDC346-86 / RSK2980): uppP, Undecaprenyl-diphosphatase (A9MPV8; by sequence model)
- Salmonella choleraesuis (strain SC-B67): uppP, Undecaprenyl-diphosphatase (Q57JQ4; by sequence model)
- Salmonella dublin (strain CT_02021853): uppP, Undecaprenyl-diphosphatase (B5FHU0; by sequence model)
- Salmonella heidelberg (strain SL476): uppP, Undecaprenyl-diphosphatase (B4TI56; by sequence model)
- Salmonella newport (strain SL254): uppP, Undecaprenyl-diphosphatase (B4T675; by sequence model)
- Salmonella paratyphi A (strain AKU_12601): uppP, Undecaprenyl-diphosphatase (B5BG16; by sequence model)
- Salmonella paratyphi A (strain ATCC 9150 / SARB42): uppP, Undecaprenyl-diphosphatase (Q5PC81; by sequence model)
- Salmonella paratyphi C (strain RKS4594): uppP, Undecaprenyl-diphosphatase (C0PYX8; by sequence model)
- Salmonella schwarzengrund (strain CVM19633): uppP, Undecaprenyl-diphosphatase (B4TVT9; by sequence model)
- Salmonella typhi: uppP, Undecaprenyl-diphosphatase (P67389; by sequence model)
- Salmonella typhimurium (strain LT2 / SGSC1412 / ATCC 700720): uppP, Undecaprenyl-diphosphatase (P67388; by sequence model)
- Serratia proteamaculans (strain 568): uppP, Undecaprenyl-diphosphatase (A8GJU8; by sequence model)
- Shewanella amazonensis (strain ATCC BAA-1098 / SB2B): uppP, Undecaprenyl-diphosphatase (A1S3T2; by sequence model)
- Shewanella baltica (strain OS155 / ATCC BAA-1091): uppP, Undecaprenyl-diphosphatase (A3D1Q8; by sequence model)
- Shewanella baltica (strain OS185): uppP, Undecaprenyl-diphosphatase (A6WKK8; by sequence model)
- Shewanella baltica (strain OS195): uppP, Undecaprenyl-diphosphatase (A9L5I7; by sequence model)
- Shewanella baltica (strain OS223): uppP, Undecaprenyl-diphosphatase (B8EBV1; by sequence model)
- Shewanella denitrificans (strain OS217 / ATCC BAA-1090 / DSM 15013): uppP, Undecaprenyl-diphosphatase (Q12KC1; by sequence model)
- Shewanella frigidimarina (strain NCIMB 400): uppP, Undecaprenyl-diphosphatase (Q07YT7; by sequence model)
- Shewanella halifaxensis (strain HAW-EB4): uppP, Undecaprenyl-diphosphatase (B0TIP2; by sequence model)
- Shewanella loihica (strain ATCC BAA-1088 / PV-4): uppP, Undecaprenyl-diphosphatase (A3QBM7; by sequence model)
- Shewanella oneidensis (strain ATCC 700550 / JCM 31522 / CIP 106686 / LMG 19005 / NCIMB 14063 / MR-1): uppP2, Undecaprenyl-diphosphatase 2 (Q8E9K1; by sequence model); uppP1, Undecaprenyl-diphosphatase 1 (Q8EHD3; by sequence model)
- Shewanella pealeana (strain ATCC 700345 / ANG-SQ1): uppP, Undecaprenyl-diphosphatase (A8H157; by sequence model)
- Shewanella piezotolerans (strain WP3 / JCM 13877): uppP, Undecaprenyl-diphosphatase (B8CJF5; by sequence model)
- Shewanella putrefaciens (strain CN-32 / ATCC BAA-453): uppP, Undecaprenyl-diphosphatase (A4Y4F7; by sequence model)
- Shewanella sediminis (strain HAW-EB3): uppP, Undecaprenyl-diphosphatase (A8FS68; by sequence model)
- Shewanella sp. (strain ANA-3): uppP, Undecaprenyl-diphosphatase (A0KZT4; by sequence model)
- Shewanella sp. (strain MR-4): uppP, Undecaprenyl-diphosphatase (Q0HG46; by sequence model)
- Shewanella sp. (strain MR-7): uppP, Undecaprenyl-diphosphatase (Q0HSD9; by sequence model)
- Shewanella sp. (strain W3-18-1): uppP, Undecaprenyl-diphosphatase (A1RMH4; by sequence model)
- Shewanella woodyi (strain ATCC 51908 / MS32): uppP, Undecaprenyl-diphosphatase (B1KHE6; by sequence model)
- Shigella boydii serotype 18 (strain CDC 3083-94 / BS512): uppP, Undecaprenyl-diphosphatase (B2U1G1; by sequence model)
- Shigella boydii serotype 4 (strain Sb227): uppP, Undecaprenyl-diphosphatase (Q31WX8; by sequence model)
- Shigella flexneri: pgpB, Phosphatidylglycerophosphatase B (P0A926); uppP, Undecaprenyl-diphosphatase (P67387; by sequence model)
- Shigella flexneri serotype 5b (strain 8401): uppP, Undecaprenyl-diphosphatase (Q0T0K6; by sequence model)
- Shigella sonnei (strain Ss046): uppP, Undecaprenyl-diphosphatase (Q3YXI5; by sequence model)
- Shouchella clausii (strain KSM-K16) (Alkalihalobacillus clausii): uppP2, Undecaprenyl-diphosphatase 2 (Q5WCX5; by sequence model); uppP1, Undecaprenyl-diphosphatase 1 (Q5WH44; by sequence model)
- Sinorhizobium fredii (strain NBRC 101917 / NGR234): uppP, Undecaprenyl-diphosphatase (C3MCT9; by sequence model)
- Sinorhizobium medicae (strain WSM419) (Ensifer medicae): uppP, Undecaprenyl-diphosphatase (A6UFC2; by sequence model)
- Sodalis glossinidius (strain morsitans): uppP, Undecaprenyl-diphosphatase (Q2NWE3; by sequence model)
- Solibacter usitatus (strain Ellin6076): uppP, Undecaprenyl-diphosphatase (Q01WE6; by sequence model)
- Solidesulfovibrio magneticus (strain ATCC 700980 / DSM 13731 / RS-1) (Desulfovibrio magneticus): uppP, Undecaprenyl-diphosphatase (C4XT96; by sequence model)
- Sorangium cellulosum (strain So ce56) (Polyangium cellulosum (strain So ce56)): uppP, Undecaprenyl-diphosphatase (A9GC83; by sequence model)
- Sphingopyxis alaskensis (strain DSM 13593 / LMG 18877 / RB2256) (Sphingomonas alaskensis): uppP, Undecaprenyl-diphosphatase (Q1GR76; by sequence model)
- Staphylococcus aureus: uppP, Undecaprenyl-diphosphatase (Q9KIN5)
- Staphylococcus aureus (strain COL): uppP, Undecaprenyl-diphosphatase (Q5HHY5; by sequence model)
- Staphylococcus aureus (strain JH1): uppP, Undecaprenyl-diphosphatase (A6TZG1; by sequence model)
- Staphylococcus aureus (strain JH9): uppP, Undecaprenyl-diphosphatase (A5IQN7; by sequence model)
- Staphylococcus aureus (strain MRSA252): uppP, Undecaprenyl-diphosphatase (Q6GIV9; by sequence model)
- Staphylococcus aureus (strain MSSA476): uppP, Undecaprenyl-diphosphatase (Q6GBE7; by sequence model)
- Staphylococcus aureus (strain MW2): uppP, Undecaprenyl-diphosphatase (Q8NXQ4; by sequence model)
- Staphylococcus aureus (strain Mu3 / ATCC 700698): uppP, Undecaprenyl-diphosphatase (A7WZF5; by sequence model)
- Staphylococcus aureus (strain Mu50 / ATCC 700699): uppP, Undecaprenyl-diphosphatase (P67390; by sequence model)
- Staphylococcus aureus (strain N315): uppP, Undecaprenyl-diphosphatase (P67391; by sequence model)
- Staphylococcus aureus (strain NCTC 8325 / PS 47): uppP, Undecaprenyl-diphosphatase (Q2G0B4; by sequence model)
- Staphylococcus aureus (strain Newman): uppP, Undecaprenyl-diphosphatase (A6QEZ2; by sequence model)
- Staphylococcus aureus (strain USA300 / TCH1516): uppP, Undecaprenyl-diphosphatase (A8YZV4; by sequence model)
- Staphylococcus aureus (strain USA300): uppP, Undecaprenyl-diphosphatase (Q2FIV6; by sequence model)
- Staphylococcus aureus (strain bovine RF122 / ET3-1): uppP, Undecaprenyl-diphosphatase (Q2YSP8; by sequence model)
- Staphylococcus carnosus (strain TM300): uppP, Undecaprenyl-diphosphatase (B9DK59; by sequence model)
- Staphylococcus epidermidis (strain ATCC 12228 / FDA PCI 1200): uppP, Undecaprenyl-diphosphatase (Q8CTJ6; by sequence model)
- Staphylococcus epidermidis (strain ATCC 35984 / DSM 28319 / BCRC 17069 / CCUG 31568 / BM 3577 / RP62A): uppP, Undecaprenyl-diphosphatase (Q5HR54; by sequence model)
- Staphylococcus haemolyticus (strain JCSC1435): uppP, Undecaprenyl-diphosphatase (Q4L4A6; by sequence model)
- Staphylococcus saprophyticus subsp. saprophyticus (strain ATCC 15305 / DSM 20229 / NCIMB 8711 / NCTC 7292 / S-41): uppP, Undecaprenyl-diphosphatase (Q49VN0; by sequence model)
- Stenotrophomonas maltophilia (strain K279a): uppP, Undecaprenyl-diphosphatase (B2FHB6; by sequence model)
- Stenotrophomonas maltophilia (strain R551-3): uppP, Undecaprenyl-diphosphatase (B4SRU3; by sequence model)
- Streptococcus agalactiae serotype III (strain NEM316): uppP, Undecaprenyl-diphosphatase (Q8E7M0; by sequence model)
- Streptococcus agalactiae serotype Ia (strain ATCC 27591 / A909 / CDC SS700): uppP, Undecaprenyl-diphosphatase (Q3K3N4; by sequence model)
- Streptococcus agalactiae serotype V (strain ATCC BAA-611 / 2603 V/R): uppP, Undecaprenyl-diphosphatase (Q8E260; by sequence model)
- Streptococcus equi subsp. equi (strain 4047): uppP, Undecaprenyl-diphosphatase (C0M8J5; by sequence model)
- Streptococcus equi subsp. zooepidemicus (strain H70): uppP, Undecaprenyl-diphosphatase (C0MG10; by sequence model)
- Streptococcus equi subsp. zooepidemicus (strain MGCS10565): uppP, Undecaprenyl-diphosphatase (B4U4X0; by sequence model)
- Streptococcus gordonii (strain Challis / ATCC 35105 / BCRC 15272 / CH1 / DL1 / V288): uppP, Undecaprenyl-diphosphatase (A8AYY7; by sequence model)
- Streptococcus mutans serotype c (strain ATCC 700610 / UA159): uppP, Undecaprenyl-diphosphatase (Q8CWZ1; by sequence model)
- Streptococcus pneumoniae (strain 70585): uppP, Undecaprenyl-diphosphatase (C1C5J2; by sequence model)
- Streptococcus pneumoniae (strain ATCC 700669 / Spain 23F-1): uppP, Undecaprenyl-diphosphatase (B8ZLV4; by sequence model)
- Streptococcus pneumoniae (strain ATCC BAA-255 / R6): uppP, Undecaprenyl-diphosphatase (P60935; by sequence model)
- Streptococcus pneumoniae (strain CGSP14): uppP, Undecaprenyl-diphosphatase (B2IM77; by sequence model)
- Streptococcus pneumoniae (strain Hungary19A-6): uppP, Undecaprenyl-diphosphatase (B1I9P6; by sequence model)
- Streptococcus pneumoniae (strain JJA): uppP, Undecaprenyl-diphosphatase (C1CCM1; by sequence model)
- Streptococcus pneumoniae (strain P1031): uppP, Undecaprenyl-diphosphatase (C1CIV9; by sequence model)
- Streptococcus pneumoniae (strain Taiwan19F-14): uppP, Undecaprenyl-diphosphatase (C1CPW6; by sequence model)
- Streptococcus pneumoniae serotype 19F (strain G54): uppP, Undecaprenyl-diphosphatase (B5E1R8; by sequence model)
- Streptococcus pneumoniae serotype 2 (strain D39 / NCTC 7466): uppP, Undecaprenyl-diphosphatase (Q04M23; by sequence model)
- Streptococcus pneumoniae serotype 4 (strain ATCC BAA-334 / TIGR4): uppP, Undecaprenyl-diphosphatase (P60934)
- Streptococcus pyogenes serotype M1: uppP, Undecaprenyl-diphosphatase (P67392; by sequence model)
- Streptococcus pyogenes serotype M12 (strain MGAS2096): uppP, Undecaprenyl-diphosphatase (Q1JDJ9; by sequence model)
- Streptococcus pyogenes serotype M12 (strain MGAS9429): uppP, Undecaprenyl-diphosphatase (Q1JNH1; by sequence model)
- Streptococcus pyogenes serotype M18 (strain MGAS8232): uppP, Undecaprenyl-diphosphatase (P67394; by sequence model)
- Streptococcus pyogenes serotype M2 (strain MGAS10270): uppP, Undecaprenyl-diphosphatase (Q1JIM0; by sequence model)
- Streptococcus pyogenes serotype M28 (strain MGAS6180): uppP, Undecaprenyl-diphosphatase (Q48VA9; by sequence model)
- Streptococcus pyogenes serotype M3 (strain ATCC BAA-595 / MGAS315): uppP, Undecaprenyl-diphosphatase (P0DH30; by sequence model)
- Streptococcus pyogenes serotype M3 (strain SSI-1): uppP, Undecaprenyl-diphosphatase (P0DH31; by sequence model)
- Streptococcus pyogenes serotype M4 (strain MGAS10750): uppP, Undecaprenyl-diphosphatase (Q1J8H6; by sequence model)
- Streptococcus pyogenes serotype M49 (strain NZ131): uppP, Undecaprenyl-diphosphatase (B5XJR7; by sequence model)
- Streptococcus pyogenes serotype M5 (strain Manfredo): uppP, Undecaprenyl-diphosphatase (A2RCI8; by sequence model)
- Streptococcus pyogenes serotype M6 (strain ATCC BAA-946 / MGAS10394): uppP, Undecaprenyl-diphosphatase (Q5XDV8; by sequence model)
- Streptococcus sanguinis (strain SK36): uppP, Undecaprenyl-diphosphatase (A3CQ79; by sequence model)
- Streptococcus suis (strain 05ZYH33): uppP, Undecaprenyl-diphosphatase (A4VXK6; by sequence model)
- Streptococcus suis (strain 98HAH33): uppP, Undecaprenyl-diphosphatase (A4W3V2; by sequence model)
- Streptococcus thermophilus (strain ATCC BAA-250 / LMG 18311): uppP, Undecaprenyl-diphosphatase (Q5M6A1; by sequence model)
- Streptococcus thermophilus (strain ATCC BAA-491 / LMD-9): uppP, Undecaprenyl-diphosphatase (Q03MN6; by sequence model)
- Streptococcus thermophilus (strain CNRZ 1066): uppP, Undecaprenyl-diphosphatase (Q5M1R0; by sequence model)
- Streptomyces avermitilis (strain ATCC 31267 / DSM 46492 / JCM 5070 / NBRC 14893 / NCIMB 12804 / NRRL 8165 / MA-4680): uppP2, Undecaprenyl-diphosphatase 2 (Q827A4; by sequence model); uppP1, Undecaprenyl-diphosphatase 1 (Q82NI4; by sequence model)
- Streptomyces coelicolor (strain ATCC BAA-471 / A3(2) / M145): uppP1, Undecaprenyl-diphosphatase 1 (Q9FC36; by sequence model); uppP2, Undecaprenyl-diphosphatase 2 (Q9K407; by sequence model)
- Streptomyces griseus subsp. griseus (strain JCM 4626 / CBS 651.72 / NBRC 13350 / KCC S-0626 / ISP 5235): uppP, Undecaprenyl-diphosphatase (B1W4P7; by sequence model)
- Stutzerimonas stutzeri (strain A1501) (Pseudomonas stutzeri): uppP1, Undecaprenyl-diphosphatase 1 (A4VLM0; by sequence model); uppP2, Undecaprenyl-diphosphatase 2 (A4VNS0; by sequence model)
- Sulfolobus acidocaldarius (strain ATCC 33909 / DSM 639 / JCM 8929 / NBRC 15157 / NCIMB 11770): sepP, Undecaprenyl-diphosphatase (P80143)
- Sulfurihydrogenibium sp. (strain YO3AOP1): uppP, Undecaprenyl-diphosphatase (B2V5I7; by sequence model)
- Sulfurimonas denitrificans (strain ATCC 33889 / DSM 1251) (Thiomicrospira denitrificans (strain ATCC 33889 / DSM 1251)): uppP, Undecaprenyl-diphosphatase (Q30UH8; by sequence model)
- Sulfurisphaera tokodaii (strain DSM 16993 / JCM 10545 / NBRC 100140 / 7) (Sulfolobus tokodaii): uppP, Undecaprenyl-diphosphatase (Q96ZM1; by sequence model)
- Sulfurovum sp. (strain NBC37-1): uppP, Undecaprenyl-diphosphatase (A6QA78; by sequence model)
- Symbiobacterium thermophilum (strain DSM 24528 / JCM 14929 / IAM 14863 / T): uppP, Undecaprenyl-diphosphatase (Q67LG6; by sequence model)
- Synechococcus elongatus (strain ATCC 33912 / PCC 7942 / FACHB-805) (Anacystis nidulans R2): uppP, Undecaprenyl-diphosphatase (Q31LS2; by sequence model)
- Synechococcus sp. (strain ATCC 27144 / PCC 6301 / SAUG 1402/1) (Anacystis nidulans): uppP, Undecaprenyl-diphosphatase (Q5N052; by sequence model)
- Synechococcus sp. (strain CC9311): uppP, Undecaprenyl-diphosphatase (Q0I740; by sequence model)
- Synechococcus sp. (strain CC9605): uppP, Undecaprenyl-diphosphatase (Q3AH68; by sequence model)
- Synechococcus sp. (strain CC9902): uppP, Undecaprenyl-diphosphatase (Q3AZZ7; by sequence model)
- Synechococcus sp. (strain JA-2-3B'a(2-13)) (Cyanobacteria bacterium Yellowstone B-Prime): uppP, Undecaprenyl-diphosphatase (Q2JJZ9; by sequence model)
- Synechococcus sp. (strain JA-3-3Ab) (Cyanobacteria bacterium Yellowstone A-Prime): uppP, Undecaprenyl-diphosphatase (Q2JXZ9; by sequence model)
- Synechococcus sp. (strain RCC307): uppP, Undecaprenyl-diphosphatase (A5GQQ0; by sequence model)
- Synechococcus sp. (strain WH7803): uppP, Undecaprenyl-diphosphatase (A5GNW2; by sequence model)
- Synechocystis sp. (strain ATCC 27184 / PCC 6803 / Kazusa): uppP, Undecaprenyl-diphosphatase (Q55684; by sequence model)
- Syntrophobacter fumaroxidans (strain DSM 10017 / MPOB): uppP, Undecaprenyl-diphosphatase (A0LG71; by sequence model)
- Syntrophomonas wolfei subsp. wolfei (strain DSM 2245B / Goettingen): uppP, Undecaprenyl-diphosphatase (Q0AXH9; by sequence model)
- Syntrophotalea carbinolica (strain DSM 2380 / NBRC 103641 / GraBd1) (Pelobacter carbinolicus): uppP, Undecaprenyl-diphosphatase (Q3A6V2; by sequence model)
- Syntrophus aciditrophicus (strain SB): uppP, Undecaprenyl-diphosphatase (Q2LXE8; by sequence model)
- Teredinibacter turnerae (strain ATCC 39867 / T7901): uppP, Undecaprenyl-diphosphatase (C5BRP6; by sequence model)
- Thermoanaerobacter pseudethanolicus (strain ATCC 33223 / 39E) (Clostridium thermohydrosulfuricum): uppP, Undecaprenyl-diphosphatase (B0K909; by sequence model)
- Thermoanaerobacter sp. (strain X514): uppP, Undecaprenyl-diphosphatase (B0K0H2; by sequence model)
- Thermobifida fusca (strain YX): uppP, Undecaprenyl-diphosphatase (Q47NU8; by sequence model)
- Thermodesulfovibrio yellowstonii (strain ATCC 51303 / DSM 11347 / YP87): uppP, Undecaprenyl-diphosphatase (B5YID8; by sequence model)
- Thermomicrobium roseum (strain ATCC 27502 / DSM 5159 / P-2): uppP, Undecaprenyl-diphosphatase (B9KYE6; by sequence model)
- Thermosipho africanus (strain TCF52B): uppP, Undecaprenyl-diphosphatase (B7IFS1; by sequence model)
- Thermosipho melanesiensis (strain DSM 12029 / CIP 104789 / BI429): uppP, Undecaprenyl-diphosphatase (A6LJI3; by sequence model)
- Thermosynechococcus vestitus (strain NIES-2133 / IAM M-273 / BP-1): uppP, Undecaprenyl-diphosphatase (Q8DKW4; by sequence model)
- Thermotoga maritima (strain ATCC 43589 / DSM 3109 / JCM 10099 / NBRC 100826 / MSB8): uppP, Undecaprenyl-diphosphatase (Q9WZZ5; by sequence model)
- Thermotoga petrophila (strain ATCC BAA-488 / DSM 13995 / JCM 10881 / RKU-1): uppP, Undecaprenyl-diphosphatase (A5IIP0; by sequence model)
- Thermotoga sp. (strain RQ2): uppP, Undecaprenyl-diphosphatase (B1LC41; by sequence model)
- Thermus thermophilus (strain ATCC 27634 / DSM 579 / HB8): uppP, Undecaprenyl-diphosphatase (Q5SLX1; by sequence model)
- Thermus thermophilus (strain ATCC BAA-163 / DSM 7039 / HB27): uppP, Undecaprenyl-diphosphatase (P62467; by sequence model)
- Thioalkalivibrio sulfidiphilus (strain HL-EbGR7): uppP, Undecaprenyl-diphosphatase (B8GUR7; by sequence model)
- Thiobacillus denitrificans (strain ATCC 25259 / T1): uppP, Undecaprenyl-diphosphatase (Q3SFG5; by sequence model)
- Treponema denticola (strain ATCC 35405 / DSM 14222 / CIP 103919 / JCM 8153 / KCTC 15104): uppP, Undecaprenyl-diphosphatase (P60941; by sequence model)
- Trichlorobacter lovleyi (strain ATCC BAA-1151 / DSM 17278 / SZ) (Geobacter lovleyi): uppP, Undecaprenyl-diphosphatase (B3E340; by sequence model)
- Trichodesmium erythraeum (strain IMS101): uppP, Undecaprenyl-diphosphatase (Q10VH5; by sequence model)
- Trichormus variabilis (strain ATCC 29413 / PCC 7937) (Anabaena variabilis): uppP, Undecaprenyl-diphosphatase (Q3MFH9; by sequence model)
- Tropheryma whipplei (strain TW08/27) (Whipple's bacillus): uppP, Undecaprenyl-diphosphatase (Q83HQ7; by sequence model)
- Tropheryma whipplei (strain Twist) (Whipple's bacillus): uppP, Undecaprenyl-diphosphatase (Q83GH4; by sequence model)
- Variovorax paradoxus (strain S110): uppP, Undecaprenyl-diphosphatase (C5CTM8; by sequence model)
- Verminephrobacter eiseniae (strain EF01-2): uppP, Undecaprenyl-diphosphatase (A1WK80; by sequence model)
- Vesicomyosocius okutanii subsp. Calyptogena okutanii (strain HA): uppP, Undecaprenyl-diphosphatase (A5CWY7; by sequence model)
- Vibrio atlanticus (strain LGP32) (Vibrio splendidus (strain Mel32)): uppP, Undecaprenyl-diphosphatase (B7VIW0; by sequence model)
- Vibrio campbellii (strain ATCC BAA-1116): uppP, Undecaprenyl-diphosphatase (A7MWQ3; by sequence model)
- Vibrio cholerae serotype O1 (strain ATCC 39315 / El Tor Inaba N16961): uppP, Undecaprenyl-diphosphatase (Q9KUJ4; by sequence model)
- Vibrio cholerae serotype O1 (strain ATCC 39541 / Classical Ogawa 395 / O395): uppP, Undecaprenyl-diphosphatase (A5F9D4; by sequence model)
- Vibrio cholerae serotype O1 (strain M66-2): uppP, Undecaprenyl-diphosphatase (C3LS16; by sequence model)
- Vibrio parahaemolyticus serotype O3:K6 (strain RIMD 2210633): uppP, Undecaprenyl-diphosphatase (Q87SL0; by sequence model)
- Vibrio vulnificus (strain CMCP6): uppP, Undecaprenyl-diphosphatase (Q8DEG8; by sequence model)
- Vibrio vulnificus (strain YJ016): uppP, Undecaprenyl-diphosphatase (Q7MNZ4; by sequence model)
- Wigglesworthia glossinidia brevipalpis: uppP, Undecaprenyl-diphosphatase (Q8D281; by sequence model)
- Wolinella succinogenes (strain ATCC 29543 / DSM 1740 / CCUG 13145 / JCM 31913 / LMG 7466 / NCTC 11488 / FDC 602W) (Vibrio succinogenes): uppP, Undecaprenyl-diphosphatase (Q7M8Z9; by sequence model)
- Xanthomonas campestris pv. campestris (strain 8004): uppP, Undecaprenyl-diphosphatase (Q4V093; by sequence model)
- Xanthomonas campestris pv. campestris (strain ATCC 33913 / DSM 3586 / NCPPB 528 / LMG 568 / P 25): uppP, Undecaprenyl-diphosphatase (Q8PDZ9; by sequence model)
- Xanthomonas citri pv. citri (strain 306): uppP, Undecaprenyl-diphosphatase (Q8PQW6; by sequence model)
- Xanthomonas euvesicatoria pv. vesicatoria (strain 85-10) (Xanthomonas campestris pv. vesicatoria): uppP, Undecaprenyl-diphosphatase (Q3BZ95; by sequence model)
- Xanthomonas oryzae pv. oryzae (strain KACC10331 / KXO85): uppP, Undecaprenyl-diphosphatase (Q5GU80; by sequence model)
- Xanthomonas oryzae pv. oryzae (strain MAFF 311018): uppP, Undecaprenyl-diphosphatase (Q2NXJ3; by sequence model)
- Xanthomonas oryzae pv. oryzae (strain PXO99A): uppP, Undecaprenyl-diphosphatase (B2SHN5; by sequence model)
- Xylella fastidiosa (strain 9a5c): uppP, Undecaprenyl-diphosphatase (Q9PCE0; by sequence model)
- Xylella fastidiosa (strain Temecula1 / ATCC 700964): uppP, Undecaprenyl-diphosphatase (Q87CN8; by sequence model)
- Yersinia enterocolitica serotype O:8 / biotype 1B (strain NCTC 13174 / 8081): uppP, Undecaprenyl-diphosphatase (A1JQW4; by sequence model)
- Yersinia pestis: uppP, Undecaprenyl-diphosphatase (Q8ZI65; by sequence model)
- Yersinia pestis (strain Pestoides F): uppP, Undecaprenyl-diphosphatase (A4THT4; by sequence model)
- Yersinia pestis bv. Antiqua (strain Angola): uppP, Undecaprenyl-diphosphatase (A9R7E0; by sequence model)
- Yersinia pestis bv. Antiqua (strain Antiqua): uppP, Undecaprenyl-diphosphatase (Q1C369; by sequence model)
- Yersinia pestis bv. Antiqua (strain Nepal516): uppP, Undecaprenyl-diphosphatase (Q1CMD9; by sequence model)
- Yersinia pseudotuberculosis serotype I (strain IP32953): uppP, Undecaprenyl-diphosphatase (Q665U8; by sequence model)
- Yersinia pseudotuberculosis serotype IB (strain PB1/+): uppP, Undecaprenyl-diphosphatase (B2K2I0; by sequence model)
- Yersinia pseudotuberculosis serotype O:1b (strain IP 31758): uppP, Undecaprenyl-diphosphatase (A7FE74; by sequence model)
- Yersinia pseudotuberculosis serotype O:3 (strain YPIII): uppP, Undecaprenyl-diphosphatase (B1JM21; by sequence model)
- Zymomonas mobilis subsp. mobilis (strain ATCC 31821 / ZM4 / CP4): uppP, Undecaprenyl-diphosphatase (Q9RNL1; by sequence model)

Literature: PMID:15138271
